# The NhaD Na+:H+ Antiporter (NhaD) Family (TC 2.A.62)

Transporter Classification Database family. Class 2: Electrochemical Potential-driven Transporters; subclass 2.A: Porters (uniporters, symporters, antiporters). Superfamily: IT Superfamily.

The NhaD Na+/H+ antiporter has been characterized from two Vibrio species: V. parahaemolyticus and V. cholerae (Nozaki et al., 1998; Ostroumov et al., 2002) and in the haloalkaliphile, Alkalimonas amylolytica (Liu et al., 2005). These proteins and their homologues are 400-500 aas long and exhibit 10-13 TMSs. They catalyze Na+/H+ and Li+/H+ antiport. They exhibit activity at basic pH (8-10) with no activity at pH 7.5. The Amylolytica antiporter has low Na+ affinity and has optimal activity at 600 mM Na+. Homologues are found in proteobacteria of all groups, Flavobacteria and Chlamydia. Distant homologues of the IT superfamily are ubiquitous. The NhaD family is a constituent of the IT superfamily (Prakash et al., 2003).

The generalized reaction catalyzed by NhaD is:

nH+ (in) + mNa+ (out) ⇌ nH+ (out) + mNa+ (in).

(n and m are unknown, but are probably 1 or 2)